Blood Glucose (part 9 of 11)
Rattus norvegicus, Comparative Toxicogenomics Database, MeSH D001786

- Atorvastatin inhibits the reaction [[Streptozocin results in decreased glucose homeostasis] which results in increased abundance of Blood Glucose], in Serum (PMID 30657622)
- [[bexagliflozin affects glucose metabolic process] which affects glucose homeostasis] which results in decreased abundance of Blood Glucose, in Blood (PMID 21215314)
- [bisphenol A results in decreased glucose homeostasis] which results in increased abundance of Blood Glucose, in Serum (PMID 28959593)
- [bisphenol A results in decreased glucose homeostasis] which results in increased abundance of Blood Glucose, in Blood (PMID 30057697)
- boric acid inhibits the reaction [[Acrylamide results in decreased glucose homeostasis] which results in increased abundance of Blood Glucose], in Plasma (PMID 29913234)
- boric acid inhibits the reaction [[Arsenic Trioxide results in decreased glucose homeostasis] which results in increased abundance of Blood Glucose], in Plasma (PMID 30368975)
- Carbamazepine inhibits the reaction [[[Dietary Fats co-treated with Streptozocin] results in decreased glucose homeostasis] which results in increased abundance of Blood Glucose], in Blood (PMID 35786680)
- Carnitine inhibits the reaction [[[Dietary Fats co-treated with Fructose] results in decreased glucose homeostasis] which results in increased abundance of Blood Glucose], in Blood (PMID 30256492)
- [Chlorpyrifos results in decreased glucose homeostasis] which results in increased abundance of Blood Glucose, in Serum (PMID 32685429)
- cobaltiprotoporphyrin inhibits the reaction [[Dietary Fats results in decreased glucose homeostasis] which results in increased abundance of Blood Glucose], in Serum (PMID 25959017)
- corilagin inhibits the reaction [[Streptozocin results in decreased glucose homeostasis] which results in increased abundance of Blood Glucose], in Serum (PMID 30582900)
- dapagliflozin inhibits the reaction [[[Streptozocin co-treated with Fructose] results in decreased glucose homeostasis] which results in increased abundance of Blood Glucose], in Blood (PMID 30551545)
- dapagliflozin promotes the reaction [Metformin inhibits the reaction [[[Streptozocin co-treated with Fructose] results in decreased glucose homeostasis] which results in increased abundance of Blood Glucose]], in Blood (PMID 30551545)
- [Dexamethasone results in decreased glucose homeostasis] which results in increased abundance of Blood Glucose, in Serum (PMID 32791177)
- [[Dietary Fats co-treated with Fructose] results in decreased glucose homeostasis] which results in increased abundance of Blood Glucose, in Blood (PMID 30256492)
- [[Dietary Fats co-treated with Streptozocin] results in decreased glucose homeostasis] which results in increased abundance of Blood Glucose, in Blood (PMID 35786680)
- Dietary Fats promotes the reaction [[2,2',4,4'-tetrabromodiphenyl ether results in decreased glucose homeostasis] which results in increased abundance of Blood Glucose], in Serum (PMID 28300557)
- Dietary Fats promotes the reaction [[Streptozocin results in decreased glucose homeostasis] which results in increased abundance of Blood Glucose], in Blood (PMID 35786680)
- [Dietary Fats results in decreased glucose homeostasis] which results in increased abundance of Blood Glucose, in Serum (PMID 25959017, 28300557)
- [Dietary Fats results in decreased glucose homeostasis] which results in increased abundance of Blood Glucose, in Plasma (PMID 27551045, 28946194)
- [[Diethylnitrosamine co-treated with Dietary Fats] results in decreased glucose homeostasis] which results in increased abundance of Blood Glucose, in Serum (PMID 30298849)
- Enalapril promotes the reaction [[Streptozocin results in decreased glucose homeostasis] which results in increased abundance of Blood Glucose], in Blood (PMID 21416479)
- esculetin inhibits the reaction [[Dietary Fats results in decreased glucose homeostasis] which results in increased abundance of Blood Glucose], in Plasma (PMID 28946194)
- esculetin inhibits the reaction [[[Streptozocin co-treated with Dietary Fats] results in decreased glucose homeostasis] which results in increased abundance of Blood Glucose], in Plasma (PMID 28946194)
- Fatty Acids, Omega-3 inhibits the reaction [[[Dietary Fats co-treated with Fructose] results in decreased glucose homeostasis] which results in increased abundance of Blood Glucose], in Blood (PMID 30256492)
- [Fructose results in decreased glucose homeostasis] which results in increased abundance of Blood Glucose, in Serum (PMID 26973390)
- [glucagon-like peptide 1 (7-36)amide analog affects glucose homeostasis] which results in decreased abundance of Blood Glucose, in Serum (PMID 32726590)
- Glyburide inhibits the reaction [[Streptozocin results in decreased glucose homeostasis] which results in increased abundance of Blood Glucose], in Serum (PMID 30582900)
- [imidacloprid results in decreased glucose homeostasis] which results in increased abundance of Blood Glucose, in Serum (PMID 32685429)
- [Letrozole results in decreased glucose homeostasis] which results in increased abundance of Blood Glucose, in Serum (PMID 32298659)
- Metformin inhibits the reaction [[[Dietary Fats co-treated with Fructose] results in decreased glucose homeostasis] which results in increased abundance of Blood Glucose], in Blood (PMID 30256492)
- Metformin inhibits the reaction [[Dietary Fats results in decreased glucose homeostasis] which results in increased abundance of Blood Glucose], in Plasma (PMID 27551045)
- Metformin inhibits the reaction [[Letrozole results in decreased glucose homeostasis] which results in increased abundance of Blood Glucose], in Serum (PMID 32298659)
- Metformin inhibits the reaction [[[Streptozocin co-treated with Fructose] results in decreased glucose homeostasis] which results in increased abundance of Blood Glucose], in Blood (PMID 30551545)
- [[Methionine deficiency co-treated with Choline deficiency] results in decreased glucose homeostasis] which results in decreased abundance of Blood Glucose, in Serum (PMID 26695085)
- Niacinamide inhibits the reaction [[Letrozole results in decreased glucose homeostasis] which results in increased abundance of Blood Glucose], in Serum (PMID 32298659)
- [Nicotine affects glucose homeostasis] which affects the abundance of Blood Glucose, in Serum (PMID 31972234)
- [nonylphenol results in decreased glucose homeostasis] which results in decreased abundance of Blood Glucose, in Serum (PMID 29641977)
- [phoxim results in decreased glucose homeostasis] which results in increased abundance of Blood Glucose, in Serum (PMID 30090575)
- [Propolis co-treated with Chlorpyrifos] inhibits the reaction [[Streptozocin results in decreased glucose homeostasis] which results in increased abundance of Blood Glucose], in Heart (PMID 31400774)
- [[Propolis co-treated with Streptozocin co-treated with Chlorpyrifos] results in decreased glucose homeostasis] which results in increased abundance of Blood Glucose, in Plasma (PMID 31400774)
- [[Propolis co-treated with Streptozocin] results in decreased glucose homeostasis] which results in increased abundance of Blood Glucose, in Plasma (PMID 31400774)
- Propolis inhibits the reaction [[[Streptozocin co-treated with Chlorpyrifos] results in decreased glucose homeostasis] which results in increased abundance of Blood Glucose], in Plasma (PMID 31400774)
- Propolis inhibits the reaction [[Streptozocin results in decreased glucose homeostasis] which results in increased abundance of Blood Glucose], in Plasma (PMID 31400774)
- [Quercetin results in decreased glucose homeostasis] which results in increased abundance of Blood Glucose, in Blood (PMID 12242689)
- Resveratrol inhibits the reaction [[[Dietary Fats co-treated with Niacinamide co-treated with Streptozocin] results in decreased glucose homeostasis] which results in increased abundance of Blood Glucose], in Duodenum (PMID 25849131)
- [Rotenone results in decreased glucose homeostasis] which results in decreased abundance of Blood Glucose, in Blood (PMID 28374803)
- [sodium arsenate results in decreased glucose homeostasis] which results in increased abundance of Blood Glucose, in Serum (PMID 24562057)
- [[Streptozocin co-treated with Chlorpyrifos] results in decreased glucose homeostasis] which results in increased abundance of Blood Glucose, in Plasma (PMID 31400774)
- [[Streptozocin co-treated with Dietary Fats] results in decreased glucose homeostasis] which results in increased abundance of Blood Glucose, in Plasma (PMID 28946194)
- [[Streptozocin co-treated with Fructose] results in decreased glucose homeostasis] which results in increased abundance of Blood Glucose, in Blood (PMID 30551545)
- [[Streptozocin co-treated with Niacinamide co-treated with Dietary Fats] results in decreased glucose homeostasis] which results in increased abundance of Blood Glucose, in Liver (PMID 25849131)
- [Streptozocin results in decreased glucose homeostasis] which results in increased abundance of Blood Glucose, in Serum (PMID 29953732, 30582900, 30657622)
- [Streptozocin results in decreased glucose homeostasis] which results in increased abundance of Blood Glucose, in Blood (PMID 21416479, 30421503, 35786680)
- [Streptozocin results in decreased glucose homeostasis] which results in increased abundance of Blood Glucose, in Plasma (PMID 31400774)
- [Sulpiride results in decreased glucose homeostasis] which results in decreased abundance of Blood Glucose, in Plasma (PMID 29551354)
- tin protoporphyrin IX inhibits the reaction [cobaltiprotoporphyrin inhibits the reaction [[Dietary Fats results in decreased glucose homeostasis] which results in increased abundance of Blood Glucose]], in Serum (PMID 25959017)
- [Tobacco Smoke Pollution results in decreased glucose homeostasis] which results in decreased abundance of Blood Glucose, in Blood (PMID 27793746, 27818348)
- Vitamin E inhibits the reaction [[phoxim results in decreased glucose homeostasis] which results in increased abundance of Blood Glucose], in Serum (PMID 30090575)
- [aluminum phosphide affects glucose metabolic process] which results in increased abundance of Blood Glucose, in Blood (PMID 34569344)
- Exenatide inhibits the reaction [[aluminum phosphide affects glucose metabolic process] which results in increased abundance of Blood Glucose], in Blood (PMID 34569344)
- [Ozone results in increased glucose metabolic process] which results in increased abundance of Blood Glucose, in Serum (PMID 35737395)
- [Streptozocin affects glucose metabolic process] which results in increased abundance of Blood Glucose, in Blood (PMID 38602238)
- Thioctic Acid inhibits the reaction [[Streptozocin affects glucose metabolic process] which results in increased abundance of Blood Glucose], in Blood (PMID 38602238)
- [Blood Glucose deficiency co-treated with Oxygen deficiency] affects glutathione metabolic process, in Ileum (PMID 29427784)
- [[Blood Glucose deficiency co-treated with Oxygen deficiency] affects glutathione metabolic process] which results in decreased abundance of Glutathione, in Ileum (PMID 29427784)
- cardamonin inhibits the reaction [[Oxygen deficiency co-treated with Blood Glucose deficiency] results in increased glutathione metabolic process], in Liver (PMID 28966130)
- cardamonin inhibits the reaction [[[Oxygen deficiency co-treated with Blood Glucose deficiency] results in increased glutathione metabolic process] which results in decreased abundance of Glutathione], in Liver (PMID 28966130)
- Ethanol promotes the reaction [[[Oxygen deficiency co-treated with Blood Glucose deficiency] co-treated with [Oxygen co-treated with Blood Glucose]] affects glutathione metabolic process], in Liver (PMID 26747958)
- Ethanol promotes the reaction [[[[Oxygen deficiency co-treated with Blood Glucose deficiency] co-treated with [Oxygen co-treated with Blood Glucose]] affects glutathione metabolic process] which results in decreased abundance of Glutathione], in Liver (PMID 26747958)
- geraniol inhibits the reaction [[Oxygen deficiency co-treated with Blood Glucose deficiency] results in increased glutathione metabolic process], in Gastric Mucosa (PMID 24337826)
- geraniol inhibits the reaction [[[Oxygen deficiency co-treated with Blood Glucose deficiency] results in increased glutathione metabolic process] which results in decreased abundance of Glutathione], in Gastric Mucosa (PMID 24337826)
- Hemin inhibits the reaction [[[Oxygen deficiency co-treated with Blood Glucose deficiency] co-treated with [Oxygen co-treated with Blood Glucose]] affects glutathione metabolic process], in Liver (PMID 26747958)
- Hemin inhibits the reaction [[[[Oxygen deficiency co-treated with Blood Glucose deficiency] co-treated with [Oxygen co-treated with Blood Glucose]] affects glutathione metabolic process] which results in decreased abundance of Glutathione], in Liver (PMID 26747958)
- Hemin inhibits the reaction [[[[Oxygen deficiency co-treated with Blood Glucose deficiency] co-treated with [Oxygen co-treated with Blood Glucose]] co-treated with Ethanol] affects glutathione metabolic process], in Liver (PMID 26747958)
- Hemin inhibits the reaction [[[[[Oxygen deficiency co-treated with Blood Glucose deficiency] co-treated with [Oxygen co-treated with Blood Glucose]] co-treated with Ethanol] affects glutathione metabolic process] which results in decreased abundance of Glutathione], in Liver (PMID 26747958)
- Lansoprazole inhibits the reaction [[Oxygen deficiency co-treated with Blood Glucose deficiency] results in increased glutathione metabolic process], in Gastric Mucosa (PMID 24337826)
- Lansoprazole inhibits the reaction [[[Oxygen deficiency co-treated with Blood Glucose deficiency] results in increased glutathione metabolic process] which results in decreased abundance of Glutathione], in Gastric Mucosa (PMID 24337826)
- [Oxygen deficiency co-treated with Blood Glucose deficiency] affects glutathione metabolic process, in Kidney (PMID 27363640)
- [[Oxygen deficiency co-treated with Blood Glucose deficiency] affects glutathione metabolic process] which results in decreased abundance of Glutathione, in Kidney (PMID 27363640)
- [[Oxygen deficiency co-treated with Blood Glucose deficiency] co-treated with [Oxygen co-treated with Blood Glucose]] affects glutathione metabolic process, in Liver (PMID 26747958)
- [[[Oxygen deficiency co-treated with Blood Glucose deficiency] co-treated with [Oxygen co-treated with Blood Glucose]] affects glutathione metabolic process] which results in decreased abundance of Glutathione, in Liver (PMID 26747958)
- [[[Oxygen deficiency co-treated with Blood Glucose deficiency] co-treated with [Oxygen co-treated with Blood Glucose]] co-treated with Ethanol] affects glutathione metabolic process, in Liver (PMID 26747958)
- [[[[Oxygen deficiency co-treated with Blood Glucose deficiency] co-treated with [Oxygen co-treated with Blood Glucose]] co-treated with Ethanol] affects glutathione metabolic process] which results in decreased abundance of Glutathione, in Liver (PMID 26747958)
- [[[[Oxygen deficiency co-treated with Blood Glucose deficiency] co-treated with [Oxygen co-treated with Blood Glucose]] co-treated with Ethanol] co-treated with zinc protoporphyrin] affects glutathione metabolic process, in Liver (PMID 26747958)
- [[[[[Oxygen deficiency co-treated with Blood Glucose deficiency] co-treated with [Oxygen co-treated with Blood Glucose]] co-treated with Ethanol] co-treated with zinc protoporphyrin] affects glutathione metabolic process] which results in decreased abundance of Glutathione, in Liver (PMID 26747958)
- [Oxygen deficiency co-treated with Blood Glucose deficiency] results in increased glutathione metabolic process, in Liver (PMID 28966130)
- [Oxygen deficiency co-treated with Blood Glucose deficiency] results in increased glutathione metabolic process, in Gastric Mucosa (PMID 24337826)
- [[Oxygen deficiency co-treated with Blood Glucose deficiency] results in increased glutathione metabolic process] which results in decreased abundance of Glutathione, in Liver (PMID 28966130)
- [[Oxygen deficiency co-treated with Blood Glucose deficiency] results in increased glutathione metabolic process] which results in decreased abundance of Glutathione, in Gastric Mucosa (PMID 24337826)
- Resveratrol inhibits the reaction [[Blood Glucose deficiency co-treated with Oxygen deficiency] affects glutathione metabolic process], in Ileum (PMID 29427784)
- Resveratrol inhibits the reaction [[[Blood Glucose deficiency co-treated with Oxygen deficiency] affects glutathione metabolic process] which results in decreased abundance of Glutathione], in Ileum (PMID 29427784)
- zinc protoporphyrin promotes the reaction [[[[Oxygen deficiency co-treated with Blood Glucose deficiency] co-treated with [Oxygen co-treated with Blood Glucose]] co-treated with Ethanol] affects glutathione metabolic process], in Liver (PMID 26747958)
- zinc protoporphyrin promotes the reaction [[[[[Oxygen deficiency co-treated with Blood Glucose deficiency] co-treated with [Oxygen co-treated with Blood Glucose]] co-treated with Ethanol] affects glutathione metabolic process] which results in decreased abundance of Glutathione], in Liver (PMID 26747958)
- necrostatin-1 inhibits the reaction [[Oxygen deficiency co-treated with Blood Glucose deficiency] results in decreased intestinal epithelial structure maintenance], in Intestinal Mucosa (PMID 29605020)
- necrostatin-1 promotes the reaction [N-(oxo-5,6-dihydrophenanthridin-2-yl)-N,N-dimethylacetamide hydrochloride inhibits the reaction [[Oxygen deficiency co-treated with Blood Glucose deficiency] results in decreased intestinal epithelial structure maintenance]], in Intestinal Mucosa (PMID 29605020)
- N-(oxo-5,6-dihydrophenanthridin-2-yl)-N,N-dimethylacetamide hydrochloride inhibits the reaction [[Oxygen deficiency co-treated with Blood Glucose deficiency] results in decreased intestinal epithelial structure maintenance], in Intestinal Mucosa (PMID 29605020)
- N-(oxo-5,6-dihydrophenanthridin-2-yl)-N,N-dimethylacetamide hydrochloride promotes the reaction [necrostatin-1 inhibits the reaction [[Oxygen deficiency co-treated with Blood Glucose deficiency] results in decreased intestinal epithelial structure maintenance]], in Intestinal Mucosa (PMID 29605020)
- [Oxygen deficiency co-treated with Blood Glucose deficiency] results in decreased intestinal epithelial structure maintenance, in Intestinal Mucosa (PMID 29605020)
- [[Blood Glucose deficiency co-treated with Oxygen deficiency] results in increased negative regulation of digestive system process] which results in decreased intestinal motility, in Gastrointestinal Tract (PMID 29427784)
- cardamonin inhibits the reaction [[Oxygen deficiency co-treated with Blood Glucose deficiency] results in increased leukocyte chemotaxis involved in inflammatory response], in Liver (PMID 28966130)
- [Oxygen deficiency co-treated with Blood Glucose deficiency] results in increased leukocyte chemotaxis involved in inflammatory response, in Liver (PMID 28966130)
- [Antagomirs results in decreased expression of MIR30C1 mRNA] promotes the reaction [[[Oxygen deficiency co-treated with Blood Glucose deficiency] co-treated with [Oxygen co-treated with Blood Glucose]] results in increased lipid oxidation], in Myocardium (PMID 34217758)
- [Antagomirs results in decreased expression of MIR30C1 mRNA] promotes the reaction [[[[Oxygen deficiency co-treated with Blood Glucose deficiency] co-treated with [Oxygen co-treated with Blood Glucose]] results in increased lipid oxidation] which results in increased abundance of Malondialdehyde], in Myocardium (PMID 34217758)
- bisphenol A diglycidyl ether inhibits the reaction [estradiol 3-benzoate inhibits the reaction [[Oxygen deficiency co-treated with Blood Glucose deficiency] results in increased lipid oxidation]], in Kidney (PMID 27363640)
- bisphenol A diglycidyl ether inhibits the reaction [estradiol 3-benzoate inhibits the reaction [[[Oxygen deficiency co-treated with Blood Glucose deficiency] results in increased lipid oxidation] which results in increased abundance of Thiobarbituric Acid Reactive Substances]], in Kidney (PMID 27363640)
- [Blood Glucose deficiency co-treated with Oxygen deficiency] results in increased lipid oxidation, in Kidney (PMID 25322861)
- [Blood Glucose deficiency co-treated with Oxygen deficiency] results in increased lipid oxidation, in Ileum (PMID 29427784)
- [[Blood Glucose deficiency co-treated with Oxygen deficiency] results in increased lipid oxidation] which results in increased abundance of Lipid Peroxides, in Ileum (PMID 29427784)
- [[Blood Glucose deficiency co-treated with Oxygen deficiency] results in increased lipid oxidation] which results in increased abundance of Malondialdehyde, in Kidney (PMID 25322861)
- breviscapine inhibits the reaction [[Oxygen deficiency co-treated with Blood Glucose deficiency] results in increased lipid oxidation], in Liver (PMID 27363631)
- breviscapine inhibits the reaction [[[Oxygen deficiency co-treated with Blood Glucose deficiency] results in increased lipid oxidation] which results in increased abundance of Malondialdehyde], in Liver (PMID 27363631)
- cardamonin inhibits the reaction [[Oxygen deficiency co-treated with Blood Glucose deficiency] results in increased lipid oxidation], in Liver (PMID 28966130)
- cardamonin inhibits the reaction [[[Oxygen deficiency co-treated with Blood Glucose deficiency] results in increased lipid oxidation] which results in increased abundance of Malondialdehyde], in Liver (PMID 28966130)
- diosmetin inhibits the reaction [[Oxygen deficiency co-treated with Blood Glucose deficiency] results in increased lipid oxidation], in Brain (PMID 35191607)
- diosmetin inhibits the reaction [[[Oxygen deficiency co-treated with Blood Glucose deficiency] results in increased lipid oxidation] which results in increased abundance of Malondialdehyde], in Brain (PMID 35191607)
- estradiol 3-benzoate inhibits the reaction [[Oxygen deficiency co-treated with Blood Glucose deficiency] results in increased lipid oxidation], in Kidney (PMID 27363640)
- estradiol 3-benzoate inhibits the reaction [[[Oxygen deficiency co-treated with Blood Glucose deficiency] results in increased lipid oxidation] which results in increased abundance of Thiobarbituric Acid Reactive Substances], in Kidney (PMID 27363640)
- Ethanol promotes the reaction [[[Oxygen deficiency co-treated with Blood Glucose deficiency] co-treated with [Oxygen co-treated with Blood Glucose]] results in increased lipid oxidation], in Liver (PMID 26747958)
- Ethanol promotes the reaction [[[[Oxygen deficiency co-treated with Blood Glucose deficiency] co-treated with [Oxygen co-treated with Blood Glucose]] results in increased lipid oxidation] which results in increased abundance of Malondialdehyde], in Liver (PMID 26747958)
- Hemin inhibits the reaction [[[[Oxygen deficiency co-treated with Blood Glucose deficiency] co-treated with [Oxygen co-treated with Blood Glucose]] co-treated with Ethanol] results in increased lipid oxidation], in Liver (PMID 26747958)
- Hemin inhibits the reaction [[[[[Oxygen deficiency co-treated with Blood Glucose deficiency] co-treated with [Oxygen co-treated with Blood Glucose]] co-treated with Ethanol] results in increased lipid oxidation] which results in increased abundance of Malondialdehyde], in Liver (PMID 26747958)
- Hemin inhibits the reaction [[[Oxygen deficiency co-treated with Blood Glucose deficiency] co-treated with [Oxygen co-treated with Blood Glucose]] results in increased lipid oxidation], in Liver (PMID 26747958)
- Hemin inhibits the reaction [[[[Oxygen deficiency co-treated with Blood Glucose deficiency] co-treated with [Oxygen co-treated with Blood Glucose]] results in increased lipid oxidation] which results in increased abundance of Malondialdehyde], in Liver (PMID 26747958)
- MIR30C1 mRNA inhibits the reaction [[[Oxygen deficiency co-treated with Blood Glucose deficiency] co-treated with [Oxygen co-treated with Blood Glucose]] results in increased lipid oxidation], in Myocardium (PMID 34217758)
- MIR30C1 mRNA inhibits the reaction [[[[Oxygen deficiency co-treated with Blood Glucose deficiency] co-treated with [Oxygen co-treated with Blood Glucose]] results in increased lipid oxidation] which results in increased abundance of Malondialdehyde], in Myocardium (PMID 34217758)
- [[[[Oxygen deficiency co-treated with Blood Glucose deficiency] co-treated with [Oxygen co-treated with Blood Glucose]] co-treated with Ethanol] co-treated with Hemin] results in increased lipid oxidation, in Liver (PMID 26747958)
- [[[[[Oxygen deficiency co-treated with Blood Glucose deficiency] co-treated with [Oxygen co-treated with Blood Glucose]] co-treated with Ethanol] co-treated with Hemin] results in increased lipid oxidation] which results in increased abundance of Malondialdehyde, in Liver (PMID 26747958)
- [[[[Oxygen deficiency co-treated with Blood Glucose deficiency] co-treated with [Oxygen co-treated with Blood Glucose]] co-treated with Ethanol] co-treated with zinc protoporphyrin] results in increased lipid oxidation, in Liver (PMID 26747958)
- [[[[[Oxygen deficiency co-treated with Blood Glucose deficiency] co-treated with [Oxygen co-treated with Blood Glucose]] co-treated with Ethanol] co-treated with zinc protoporphyrin] results in increased lipid oxidation] which results in increased abundance of Malondialdehyde, in Liver (PMID 26747958)
- [[[Oxygen deficiency co-treated with Blood Glucose deficiency] co-treated with [Oxygen co-treated with Blood Glucose]] co-treated with Ethanol] results in increased lipid oxidation, in Liver (PMID 26747958)
- [[[[Oxygen deficiency co-treated with Blood Glucose deficiency] co-treated with [Oxygen co-treated with Blood Glucose]] co-treated with Ethanol] results in increased lipid oxidation] which results in increased abundance of Malondialdehyde, in Liver (PMID 26747958)
- [[[Oxygen deficiency co-treated with Blood Glucose deficiency] co-treated with [Oxygen co-treated with Blood Glucose]] co-treated with Hemin] results in increased lipid oxidation, in Liver (PMID 26747958)
- [[[[Oxygen deficiency co-treated with Blood Glucose deficiency] co-treated with [Oxygen co-treated with Blood Glucose]] co-treated with Hemin] results in increased lipid oxidation] which results in increased abundance of Malondialdehyde, in Liver (PMID 26747958)
- [[Oxygen deficiency co-treated with Blood Glucose deficiency] co-treated with [Oxygen co-treated with Blood Glucose]] results in increased lipid oxidation, in Liver (PMID 26747958)
- [[Oxygen deficiency co-treated with Blood Glucose deficiency] co-treated with [Oxygen co-treated with Blood Glucose]] results in increased lipid oxidation, in Myocardium (PMID 34217758)
- [[[Oxygen deficiency co-treated with Blood Glucose deficiency] co-treated with [Oxygen co-treated with Blood Glucose]] results in increased lipid oxidation] which results in increased abundance of Malondialdehyde, in Liver (PMID 26747958)
- [[[Oxygen deficiency co-treated with Blood Glucose deficiency] co-treated with [Oxygen co-treated with Blood Glucose]] results in increased lipid oxidation] which results in increased abundance of Malondialdehyde, in Myocardium (PMID 34217758)
- [Oxygen deficiency co-treated with Blood Glucose deficiency] results in increased lipid oxidation, in Kidney (PMID 27363640)
- [Oxygen deficiency co-treated with Blood Glucose deficiency] results in increased lipid oxidation, in Liver (PMID 27363631, 28966130)
- [Oxygen deficiency co-treated with Blood Glucose deficiency] results in increased lipid oxidation, in Myocytes, Cardiac (PMID 30611788)
- [Oxygen deficiency co-treated with Blood Glucose deficiency] results in increased lipid oxidation, in Hippocampus (PMID 34174262)
- [Oxygen deficiency co-treated with Blood Glucose deficiency] results in increased lipid oxidation, in Brain (PMID 35191607)
- [[Oxygen deficiency co-treated with Blood Glucose deficiency] results in increased lipid oxidation] which results in increased abundance of Malondialdehyde, in Liver (PMID 27363631, 28966130)
- [[Oxygen deficiency co-treated with Blood Glucose deficiency] results in increased lipid oxidation] which results in increased abundance of Malondialdehyde, in Myocytes, Cardiac (PMID 30611788)
- [[Oxygen deficiency co-treated with Blood Glucose deficiency] results in increased lipid oxidation] which results in increased abundance of Malondialdehyde, in Hippocampus (PMID 34174262)
- [[Oxygen deficiency co-treated with Blood Glucose deficiency] results in increased lipid oxidation] which results in increased abundance of Malondialdehyde, in Brain (PMID 35191607)
- [[Oxygen deficiency co-treated with Blood Glucose deficiency] results in increased lipid oxidation] which results in increased abundance of Thiobarbituric Acid Reactive Substances, in Kidney (PMID 27363640)
- Prasugrel Hydrochloride inhibits the reaction [[Oxygen deficiency co-treated with Blood Glucose deficiency] results in increased lipid oxidation], in Hippocampus (PMID 34174262)
